RPS6KB1 (Homo sapiens): relations recorded in Comparative Toxicogenomics Database
Pathway Commons computed the links between genes from records about chemicals. Many just mean that two genes share a chemical or a treatment in the cited papers.

RPS6KB1 catalyses a step that precedes the step catalysed by SOD2 [PMID 15964507, 16619034, 17895890, 18930813, 19265433, 21355852 and 1 more].
RPS6KB1 changes the state of CCL2 [PMID 19158351]; RPS6 [PMID 9528986, 10092671, 10373522, 10748124, 10912999, 11513750 and 250 more]; SERPINE1 [PMID 11681624]; TGFB1 [PMID 19268487].
RPS6KB1 controls consumption of diquat; paraquat.
RPS6KB1 controls production of superoxide.
RPS6KB1 has its expression controlled by INS [PMID 28984034]; PDGFB.
RPS6KB1 has its state changed by AHR [PMID 31676321]; AR [PMID 21036700]; CCND1 [PMID 24986516]; CDK4 [PMID 24986516]; CDK6 [PMID 24986516]; DDIT4 [PMID 21601561]; ERBB2 [PMID 20453058]; IGF1 [PMID 16195423]; IL6; INS; MTOR [PMID 1496022, 1614535, 7489717, 7528328, 7545671, 7760801 and 326 more]; NOTCH1 [PMID 25118938]; PDGFB; PIK3CA [PMID 7489717, 7528328, 7545671, 9218810, 9271440, 9427642 and 288 more]; PKM [PMID 16183647, 19931998, 22574221]; PLD1 [PMID 14640974]; PTEN [PMID 20453058, 21195169]; RPTOR [PMID 1496022, 9271440, 9465032, 10567431, 11914378, 12604610 and 3 more]; SIRT1 [PMID 23248098, 25943029]; SLC1A5 [PMID 33781819]; SLC38A2 [PMID 22215663]; STK11 [PMID 34216621]; TGFB1 [PMID 11124802]; TNF [PMID 33609687]; TRIB3 [PMID 30025493].
RPS6KB1 has its state changed by TSC2 [PMID 17597835, 23292070, 31676321]; VEGFA.
RPS6KB1 is affected by (-)-epigallocatechin 3-gallate [PMID 36162953]; (-)-gambogic acid [PMID 19433130]; 1,1'-azobis(N,N-dimethylformamide) [PMID 16183647]; 1,2,5,6,9,10-hexabromocyclododecane [PMID 32466334]; 1-[4,4-bis(4-fluorophenyl)butyl]-4-[4-chloro-3-(trifluoromethyl)phenyl]-4-piperidinol [PMID 35530161]; 14,15-Epoxy-5,8,11-eicosatrienoic acid [PMID 16286479]; 17beta-estradiol [PMID 16024245, 16033851, 20823114, 31614463]; 2-(2-amino-3-methoxyphenyl)chromen-4-one [PMID 15297429, 23958494]; 2-deoxy-D-glucose [PMID 16183647, 23041229]; 3-bromopyruvic acid [PMID 24307199]; 3-chloropropane-1,2-diol [PMID 35149085]; 3-methyladenine [PMID 35149085]; 4'-epidoxorubicin [PMID 35872041]; 4-(N-nitrosomethylamino)-1-(3-pyridyl)butan-1-one [PMID 30259641]; 4-tert-octylphenol [PMID 32466334]; 5-aza-2'-deoxycytidine [PMID 26432159]; 6-chloro-2,3,4,9-tetrahydro-1H-carbazole-1-carboxamide [PMID 20426787, 21163946, 21212096, 21593185, 22146233, 22447223 and 17 more]; AICA ribonucleotide [PMID 19625624]; ANTIMYCIN [PMID 16183647]; ATP [PMID 34216621]; Alisol B [PMID 20197400]; Alpinetin [PMID 31676321]; Arsenic [PMID 32802178]; Arsenic Trioxide [PMID 14633726, 18048359, 20299303, 20574048, 21594580, 21889928 and 1 more]; BAPTA [PMID 16183647].
RPS6KB1 is affected by BMS-754807 [PMID 24986516]; Bardoxolone methyl [PMID 35929395]; Butylparaben [PMID 29319206]; CAY10591 [PMID 34520103]; CH-223191 [PMID 31676321]; Ca ++ [PMID 23680031]; Chitosamine [PMID 19254699]; Copper [PMID 30911355]; Corynoxine B [PMID 30578841]; Dictamnine [PMID 30266538]; Dihydrotanshinone I [PMID 26282490]; FR900359 [PMID 37730182]; Gingerenone A [PMID 26242912, 33050000]; Glucosamine [PMID 19254699]; Glyphosate [PMID 31295307, 31874349]; Gold [PMID 27470402]; L-ascorbic acid 2-phosphate [PMID 23111315]; LY294002 [PMID 15297429, 15919668, 16179367, 16183647, 18622747, 19108833 and 9 more]; Lactic Acid [PMID 30851411]; Licochalcone A [PMID 30055311]; Licochalcone B [PMID 35948134]; ML-7 [PMID 26446980]; N-[2-(4-bromocinnamylamino)ethyl]isoquinoline-5-sulfonamide [PMID 10998351]; N-benzyloxycarbonyl-L-leucyl-L-leucyl-L-leucinal [PMID 31645432]; N-methyl-4-phenylpyridinium [PMID 25017139, 25680463].
RPS6KB1 is affected by NAD [PMID 25536389]; Nicotine [PMID 30259641, 31926917]; PD173074 [PMID 15377668]; Parthenin [PMID 25196075]; Resveratrol [PMID 15297429, 15749705, 16979140, 17041012, 17103016, 17112576 and 84 more]; Rosiglitazone [PMID 17597835]; SB 415286 [PMID 23292070]; Shikonin [PMID 28684144]; Sulfates [PMID 25395096]; Temsirolimus [PMID 16033649, 16954435]; Thiorphan [PMID 31054283]; U0126 [PMID 15919668, 21984483, 22101421, 26432159, 29319206, 31614463]; acetaldehyde [PMID 16962100]; acrolein [PMID 21742783]; actinomycin D; adenosine [PMID 34070360]; all-trans-retinoic acid [PMID 15498508, 20574048, 33167477]; alpha-(methylamino)isobutyric acid [PMID 22215663]; amiodarone [PMID 23912912, 25881747]; androst-4-ene-3,17-dione [PMID 16033851]; anthra[1,9-cd]pyrazol-6(2H)-one [PMID 12534346, 31051157]; antineoplastic agent [PMID 23125191]; apigenin [PMID 15947208]; arachidonic acid [PMID 20551291]; arsenite(3-) [PMID 17038550, 20377179, 22215663, 23396362, 31781319].
RPS6KB1 is affected by atrazine [PMID 22378314]; aucubin [PMID 29408431]; avobenzone [PMID 29981360]; azathioprine [PMID 23958494]; benzamide [PMID 19616958]; benzo[a]pyrene [PMID 32802178]; benzo[a]pyrene diol epoxide I [PMID 26238291]; benzofurans [PMID 30696844]; bicalutamide [PMID 21036700]; bis(2-ethylhexyl) phthalate [PMID 23793038, 31163220]; bisphenol A [PMID 32466334, 36232920]; bortezomib [PMID 20977926]; bucladesine [PMID 20823114]; butan-1-ol [PMID 15255942, 15919668]; butanal [PMID 26079696]; butein [PMID 17327447]; cadmium atom [PMID 14499349]; cadmium dichloride [PMID 18021293, 21195169, 21544200, 21933187, 21984483, 24111524 and 3 more]; caffeine [PMID 21081844, 35688186]; calciol [PMID 18628207]; cannabidiol [PMID 30096889]; capsaicin [PMID 22226932, 36044967]; carbachol [PMID 15255942]; chelator [PMID 30911355]; chromium(6+) [PMID 30236763].
RPS6KB1 is affected by chrysophanol [PMID 30300626]; cisplatin [PMID 33520990]; cobalt dichloride [PMID 25446852]; copper(II) sulfate [PMID 19549813]; cordycepin [PMID 33520990, 34070360]; coumarin [PMID 35688186]; crocidolite asbestos [PMID 21570478]; curcumin [PMID 18790744, 20554536, 34634291]; dactolisib [PMID 21464613]; daunorubicin [PMID 21898527]; deguelin [PMID 19139008, 27255535]; dexamethasone [PMID 15070696, 22733784, 22936724, 23111315, 30696844]; dextran sulfate [PMID 27611972, 31926917]; dibenziodolium [PMID 21984483]; dieckol [PMID 31291034]; digitoxin [PMID 34717917]; dimercaprol [PMID 16183647]; dioscin [PMID 29990575]; diosgenin [PMID 35149085]; dioxygen [PMID 19587783, 20554536, 30266538, 34717917]; dopamine [PMID 19410601]; dorsomorphin [PMID 23111315, 23680031, 31926917]; doxorubicin [PMID 29803840]; enzacamene [PMID 30597193]; enzyme activator [PMID 25707573].
RPS6KB1 is affected by erlotinib hydrochloride [PMID 21655094, 25895606]; everolimus [PMID 16033851, 16951235, 19549709, 19567381, 20890178, 21622721]; fasudil [PMID 10998351]; fingolimod hydrochloride [PMID 25939952]; flavanones [PMID 25446852]; flavokawain B [PMID 30025493]; formaldehyde [PMID 23649840]; frenolicin B [PMID 30661989]; galangin [PMID 25450235]; gefitinib [PMID 21655094]; geraniol [PMID 22200837]; gingerol [PMID 28249781]; glycerol 2-phosphate [PMID 23111315]; gossypol [PMID 35872041]; hexadecanoic acid [PMID 25943029, 27133527, 28073184]; hydrogen peroxide [PMID 18603805, 19451193, 36162953]; imatinib methanesulfonate [PMID 19208803, 33070465]; irinotecan [PMID 30612311]; isonicotinamide [PMID 15809305, 21745208]; isoquinoline-1,5-diol [PMID 25517228]; isovitexin 8-C-beta-glucoside [PMID 21803027, 30609689]; ivermectin [PMID 32959892]; letrozole [PMID 16033851]; lonidamine [PMID 21889928]; luzindole [PMID 25159133].
RPS6KB1 is affected by lysophosphatidic acid [PMID 14769825, 17919812]; maleate [PMID 21976531]; mancozeb [PMID 21251949]; maneb [PMID 21251949]; manganese(II) chloride [PMID 23604964, 30578841]; medroxyprogesterone acetate [PMID 20823114]; melatonin [PMID 19054297]; metformin [PMID 29309887, 33838154, 34432352]; metiram [PMID 21251949]; microcystin-LR [PMID 15342961, 26506538, 28984034, 31714646, 34432352]; momelotinib [PMID 27470402]; morin [PMID 28689916]; myricetin [PMID 22245592]; niclosamide [PMID 27542212, 30258081]; nicotinamide [PMID 16366736, 17103016, 17452443, 18420994, 18681908, 19071085 and 26 more]; ochratoxin A [PMID 31154016]; oleic acid [PMID 25536389]; oligomycin [PMID 21742783]; oligopeptide [PMID 24875536]; omipalisib [PMID 21464613, 22733540]; orotic acid [PMID 22863860]; oxybenzone [PMID 36581016]; paclitaxel [PMID 29309887]; palbociclib [PMID 24986516]; paraquat [PMID 20929985].
RPS6KB1 is affected by phenethyl isothiocyanate [PMID 27579538]; phenobarbital [PMID 19159669]; phenylarsine oxide [PMID 16183647]; phorbol 13-acetate 12-myristate [PMID 17976640, 30696844]; phosphatidic acid [PMID 15255942]; pioglitazone [PMID 26643070]; platycodin D [PMID 26078792]; puerarin [PMID 27796870]; pyrvinium [PMID 27542212]; quercetin [PMID 10998351, 20551291, 22245592, 23094058, 27470402]; ridaforolimus [PMID 32949624]; rucaparib [PMID 30612311]; saponin [PMID 28088315]; sarpogrelate [PMID 27133527]; serotonin [PMID 27133527]; sertraline [PMID 33124469]; silver molecular entity [PMID 36073799]; sirolimus [PMID 9836529, 10993886, 11602639, 12417722, 15050414, 15070696 and 76 more]; sirtinol [PMID 16302818, 17041012, 17652729, 18681908, 19288225, 20370652 and 12 more]; sodium arsenite [PMID 22869613, 26432159, 33781819]; sorafenib [PMID 21601561, 21858812, 23036488, 25416439]; splitomicin [PMID 18482975, 20978007, 23525482]; stilbenoid [PMID 23059970]; sunitinib [PMID 31533062]; tamibarotene [PMID 15498508].
RPS6KB1 is affected by tamoxifen [PMID 19931998]; teriflunomide [PMID 19174558]; testosterone [PMID 21036700]; tetrathiomolybdate(2-) [PMID 37290678]; torkinib [PMID 21322566, 23440206, 32512069]; trametinib [PMID 22733540]; troglitazone [PMID 16825603]; trovafloxacin [PMID 33609687]; ursolic acid [PMID 24802810]; usnic acid [PMID 25078063]; valproic acid [PMID 29154799]; warfarin [PMID 36162953]; wortmannin [PMID 20936651, 25663935, 32802178]; zotarolimus [PMID 19567381].